Pathway: glycolysis
Organism: Xanthomonas citri pv. citri (strain 306)

Class: Carbohydrate degradation

Sub-pathway: D-glyceraldehyde 3-phosphate and glycerone phosphate from D-glucose
Step 2 of 4: Glucose-6-phosphate isomerase, gene pgi (XAC1788), UniProt P0A0T0, EC 5.3.1.9
  alpha-D-glucose 6-phosphate = beta-D-fructose 6-phosphate [RHEA:11816]
  Location: Cytoplasm
  Evidence for the pathway: by sequence model
Step 4 of 4: Probable fructose-bisphosphate aldolase class 1, gene XAC3344, UniProt Q8PHB5, EC 4.1.2.13
  beta-D-fructose 1,6-bisphosphate = D-glyceraldehyde 3-phosphate + dihydroxyacetone phosphate [RHEA:14729]

Sub-pathway: D-glyceraldehyde 3-phosphate from glycerone phosphate
Step 1 of 1: Triosephosphate isomerase, gene tpiA (XAC2707), UniProt Q8PJ38, EC 5.3.1.1
  D-glyceraldehyde 3-phosphate = dihydroxyacetone phosphate [RHEA:18585]
  Location: Cytoplasm
  Evidence for the pathway: by sequence model

Sub-pathway: pyruvate from D-glyceraldehyde 3-phosphate
Step 2 of 5: Phosphoglycerate kinase, gene pgk (XAC3347), UniProt Q8PHB2, EC 2.7.2.3
  (2R)-3-phosphoglycerate + ATP = (2R)-3-phospho-glyceroyl phosphate + ADP [RHEA:14801]
  Location: Cytoplasm
  Evidence for the pathway: by sequence model
Step 3 of 5: 2,3-bisphosphoglycerate-dependent phosphoglycerate mutase, gene gpmA (XAC2874), UniProt Q8PIM1, EC 5.4.2.11
  (2R)-2-phosphoglycerate = (2R)-3-phosphoglycerate [RHEA:15901]
  Evidence for the pathway: by sequence model
Step 4 of 5: Enolase, gene eno (XAC1719), UniProt Q8PLS0, EC 4.2.1.11
  (2R)-2-phosphoglycerate = phosphoenolpyruvate + H2O [RHEA:10164]
  Cofactors: Mg(2+)
  Location: Cytoplasm. Secreted. Cell surface
  Function: Catalyzes the reversible conversion of 2-phosphoglycerate (2-PG) into phosphoenolpyruvate (PEP). It is essential for the degradation of carbohydrates via glycolysis.
  Evidence for the pathway: by sequence model
